Reaction: diphosphate + Farnesol = (2E,6E)-farnesyl diphosphate + H2O
Not balanced or not checked.
Compounds:
- diphosphate (MNXM11; chebi:33019), HO7P2, charge -3, SMILES [H]OP(=O)([O-])OP(=O)([O-])[O-]
- Farnesol (MNXM92312; seedM:cpd01058)
- (2E,6E)-farnesyl diphosphate (MNXM1363833; chebi:175763), C15H25O7P2, charge -3, SMILES CC(C)=CCC/C(C)=C/CC/C(C)=C/COP(=O)([O-])OP(=O)([O-])[O-]
- H2O (WATER; mnx:WATER), H2O, charge 0, SMILES [H]O[H]

The same reaction in each source database:
- ModelSEED: H2O + Farnesyldiphosphate = PPi + H+ + Farnesol

Names: Farnesyl diphosphate diphosphatase; R08144; prenyl-diphosphatase
EC numbers: 3.1.7.1 (prenyl-diphosphatase)
Source identifiers: ModelSEED rxn11530
MetaNetX MNXR136684
